Organism: Arabidopsis thaliana
Source: PlantGSEA

Genes (40):
AT3G14760 AT5G36350 AT1G78520 AT5G36661 AT5G36380 AT5G36738 AT5G36490 CYP78A9 AT5G36540 AT1G04380 AT5G36400 AT5G36360 AT5G36340 WOX8 AT5G36658 AT5G36370 AT1G72290 AT5G36410 AT5G36420 AT1G11540 AT5G36520 AT5G44495 AT5G36470 AT5G36430 SEN1
LHY AT3G55680 AT5G36460 AT1G44970 AT1G57590 AT2G13550 AT5G36500 AT5G36450 AT5G36657 AT5G36659 AT5G36480 AT5G36440 GLYI4 AT5G36310 AT5G36390

Gene list: JONES-RHOADES_MYB98_UP
Myb98 up-regulated genes (TableS8 PubmedID:17937500)
Collection: Literature
